coatomer subunit zeta
KEGG ortholog K20472
Symbol: COPZ, RET3

[Diseases]
* Neutropenic disorders (H00100)

[Functional classification]
* KEGG Orthology (KO) > Brite Hierarchies > Protein families: genetic information processing > Membrane trafficking
* Membrane trafficking > Endoplasmic reticulum (ER) - Golgi transport > Retrieval pathways > Coat protein complex I (COP-I)

[Genes in model organisms]
* Homo sapiens (human): COPZ1, COPZ2
* Mus musculus (house mouse): Copz2, Copz1
* Drosophila melanogaster (fruit fly): zetaCOP
* Caenorhabditis elegans (nematode): copz-1
* Saccharomyces cerevisiae (budding yeast): RET3
* Arabidopsis thaliana (thale cress): AT1G60970, AT3G09800, AT4G08520
* Rattus norvegicus (rat): Copz1, Copz2
* Danio rerio (zebrafish): copz2, copz1
* Schizosaccharomyces pombe (fission yeast): ret3
* Oryza sativa japonica (Japanese rice): 4327378, COPZ2, copz1

[Cross-references]
* COG: COG5541

[References]
* Futatsumori M et al. Identification and characterization of novel isoforms of COP I subunits. J Biochem 128:793-801 (2000) doi:10.1093/oxfordjournals.jbchem.a022817
